Organism: Bacillus subtilis 168
Source: DBTBS 4.1

Genes
Genes Synonyms Direction Genome position Function COG ID
yhxA
+ 1000364..1001716 COG0161H
glpP
+ 1001744..1002322 COG1954K

Operon evidence: Northern blotting (1.8-2.1 kb transcript)
Reference: Holmberg C, et al. (1990), Beijer L, et al. (1993), Holmberg C & Rutberg L (1992)
Comments: This terminator also functions as a terminator/anti-terminator for transcription of glpFK. Readthrough may occur.

Promoters

No Data

Terminator

Terminator sequence Absolute position Position from stop codon Free energy [kcal/mol] Downstream of
CGGAGACCACAGCAGCTCTTTACGGCAAATGTTTATGCACCCGTAAAGCGGTTTGTTGTGGTTTTTTTATTCTCTTCTTCTCTATCATGCTTTTTAATCGTGA
 >>>>>>>>>>>>>>>>>>>>>>>>               <<<<<<<<<<<<<<<<<<<<<<<<<<
1002381..1002445
59..123
-30.9
glpP

Regulated operon: yhxA-glpP
